abscisic acid biosynthesis

Source: MetaCyc pathway diagram

Processes:
1. violaxanthin => trans-neoxanthin
   catalysed by: neoxanthin synthase
2. trans-neoxanthin => 9'-cis-neoxanthin
3. 9'-cis-neoxanthin + O2 => (3S,5R,6R)-3,5-dihydroxy-6,7-didehydro-5,6-dihydro-12'-apo-β-caroten-12'-al + 2-cis,4-trans-xanthoxin
   catalysed by: 9-cis-epoxycarotenoid dioxygenase [chloroplast]; 9-cis-epoxycarotenoid dioxygenase
4. 2-cis,4-trans-xanthoxin + NAD+ => (+)-cis-abscisic aldehyde + NADH + H+
   catalysed by: xanthoxin dehydrogenase
5. (+)-cis-abscisic aldehyde + O2 + H2O => H+ + hydrogen peroxide + 2-cis-abscisate
   catalysed by: AAO3

Identifier: PWY-695
